EC 2.1.1.236: dTDP-3-amino-3,6-dideoxy-alpha-D-galactopyranose N,N-dimethyltransferase (BRENDA)
Reaction: 2 S-adenosyl-L-methionine + dTDP-3-amino-3,6-dideoxy-alpha-D-galactopyranose = 2 S-adenosyl-L-homocysteine + dTDP-3-dimethylamino-3,6-dideoxy-alpha-D-galactopyranose
Class: Transferases > Transferring one-carbon groups > Methyltransferases
Synonyms: RavNMT, TylM1
MetaCyc pathways: dTDP-alpha-D-ravidosamine and dTDP-4-acetyl-alpha-D-ravidosamine biosynthesis

Kharel, M.K.; Lian, H.; Rohr, J. Characterization of the TDP-D-ravidosamine biosynthetic pathway: one-pot enzymatic synthesis of TDP-D-ravidosamine from thymidine-5-phosphate and glucose-1-phosphate (2011), Org. Biomol. Chem., 9, 1799-1808.
Organisms: Streptomyces ravidus
Substrates and products: 2 S-adenosyl-L-methionine + dTDP-3-amino-3,6-dideoxy-alpha-D-galactopyranose -> 2 S-adenosyl-L-homocysteine + TDP-3-dimethylamino-3,6-dideoxy-alpha-D-galactopyranose (RavNMT catalyzes the transfer of methyl groups from S-adenosyl-L-methionine to the amino nitrogen of in a sequential manner; product: TDP-3-dimethylamino-3,6-dideoxy-alpha-D-galactopyranose i.e. TDP-D-ravidosamine)
Subunits: dimer (2 * 31060, SDS-PAGE)
Molecular weight: 31060 Da (2 * 31060, SDS-PAGE)
pH optimum: 7.5 (assay at)
Temperature optimum: 37 °C (assay at)
Cloning: expression in Escherichia coli
Application: synthesis (synthesis of TDP-D-ravidosamine, necessary for future in vitro glycosylation assays. TDP-D-ravidosamine is the anticipated sugar donor substrate of RavGT (the glycosyltransferase that links D-ravidosamine to the polyketide derived backbone defuco-gilvocarcin V). Defuco-gilvocarcin V exhibits superior anticancer/antibacterial activities)
Names used: RavNMT

Thoden, J.B.; Holden, H.M. Production of a novel N-monomethylated dideoxysugar (2014), Biochemistry, 53, 1105-1107.
Organisms: Streptomyces fradiae
Protein: tylM1 (P95748)
Natural substrates and products: 2 S-adenosyl-L-methionine + dTDP-3-amino-3,6-dideoxy-alpha-D-galactopyranose -> 2 S-adenosyl-L-homocysteine + dTDP-3-dimethylamino-3,6-dideoxy-alpha-D-galactopyranose; the enzyme also catalyzes the methylation of dTDP-3-amino-3,6-dideoxy-alpha-D-glucopyranose, EC 2.1.1.235
Substrates and products: 2 S-adenosyl-L-methionine + dTDP-3-amino-3,6-dideoxy-alpha-D-galactopyranose -> 2 S-adenosyl-L-homocysteine + dTDP-3-dimethylamino-3,6-dideoxy-alpha-D-galactopyranose (product: analysis of the binding structure of the dTDP-sugar in enzyme TylM1 active site, overview. Only a water molecule is expelled from the active site to accommodate one of the methyl substituents on the C-3' amino group); modeling of substrate binding
Cofactors: S-adenosyl-L-methionine
KM: 1.54 mM for dTDP-3-amino-3,6-dideoxy-alpha-D-galactopyranose (pH and temperature not specified in the publication)
kcat: 0.61 s-1 for dTDP-3-amino-3,6-dideoxy-alpha-D-galactopyranose (pH and temperature not specified in the publication)
Function: structure model of TylM1 with bound S-adenosyl-L-methionine and dTDP-phenol: Model of the Michaelis complex in stereo. The C-3' amino group is positioned to attack the methyl group of S-adenoyl-L-methionine. dTDP-mycaminose binding pocket structure, overview; physiological function (enzyme TylM1 is a dimethyltransferase from Streptomyces fradiae involved in the production of dTDP-mycaminose)
Crystal structure: enzyme in complex with S-adenosyl-L-homocysteine and dTDP-3-N-methylamino-3,6-dideoxygalactose., X-ray diffraction structure determination and analysis at 2.2 A resolution
Names used: TylM1